A drug

[Properties]
Formula: C19H23NO. HCl
Exact mass: 317.1546
Mol weight: 317.85

[Efficacy]
Anti-amnesic, Muscarinic/sigma receptor agonist

[Targets]
CHRM
SIGMAR1

[Pathways of the targets]
Neuroactive ligand-receptor interaction (hsa04080)
Cholinergic synapse (hsa04725)

The drug described above: Blarcamesine hydrochloride (USAN)
KEGG drug D11549

[Classification]
Anatomical Therapeutic Chemical (ATC) classification > N NERVOUS SYSTEM > N06 PSYCHOANALEPTICS > N06D ANTI-DEMENTIA DRUGS > N06DX Other anti-dementia drugs > N06DX06 Blarcamesine
Target-based classification of drugs > G Protein-coupled receptors > Rhodopsin family > Acetylcholine (muscarinic) > CHRM
Target-based classification of drugs > Transporters > Other transporters > Auxiliary transport proteins (TC:8.A) > SIGMAR1

[Comment]
Treatment of Rett syndrome
ATC code: N06DX06
Chemical structure group: DG03048

[Cross-references]
CAS: 195615-84-0
PubChem: 384585525
